Pathway figure: Involvement of angelicin in several apoptotic pathways which promote cancer cell death
Paper: Angelicin—A Furocoumarin Compound With Vast Biological Potential. Camille Keisha Mahendra, et al. Front Pharmacol. 2020;11:366. PMC7176996, F5
Candidate Homo sapiens genes, from OCR of the figure and alias matching: MTOR, EGFR, FADD, APAF1
Candidate Mus musculus genes, from OCR of the figure and alias matching: Mtor, Egfr, Fadd, Apaf1

Caption: The involvement of angelicin in several apoptotic pathways which promote cancer cell death. In the intrinsic pathway, angelicin increases the expression of proapoptotic proteins and decreases the expression of anti-apoptotic proteins, causing a caspase cascade of caspase 3 and 9 to occur. In the extrinsic pathway, combination treatment between TRAIL and angelicin down-regulated c-FLIP which leads to an increase in active caspase 3, inducing cell apoptosis. However, the involvement of other apoptosis-related proteins with the combination treatment in the extrinsic pathway is yet to be elucidated. The PI3K/AKT and MAPK pathways are also actively involved in angelicin-mediated cancer cell death.
